hispidin
Mus musculus, Comparative Toxicogenomics Database, MeSH C007946

Interactions in context:
- hispidin inhibits the reaction [Cyclosporine results in increased phosphorylation of and results in increased activity of SMAD2 protein] (PMID 22155090)
